A compound

## Properties
* Formula: C12H16O7
* Exact mass: 272.0896
* Mol weight: 272.25

Name of this compound: alpha-Arbutin
KEGG compound C12079
Also called: 4-Hydroxyphenyl-alpha-D-glucopyranoside

## Comment
* Arbutin

## Cross-references
* CAS: 84380-01-8
* PubChem: 14230
* NIKKAJI: J593.405B
